Curated chemical-gene interactions, Comparative Toxicogenomics Database
Organism: Mus musculus

The compound results in decreased phosphorylation of protein:
- Mapk1, Mapk3 (PMID 21217783)

The compound results in decreased expression of protein:
- Flt4 (PMID 21217783)

The compound results in increased degradation of protein:
- Flt4 (PMID 21217783)

The compound results in decreased activity of protein:
- Rrm2 (PMID 19589922)

Interactions in context:
- [the compound results in decreased expression of FLT4 protein] which results in decreased phosphorylation of MAPK1 protein (PMID 21217783)
- [the compound results in decreased expression of FLT4 protein] which results in decreased phosphorylation of MAPK3 protein (PMID 21217783)
- the compound promotes the reaction [U 0126 results in decreased phosphorylation of MAPK1 protein] (PMID 21217783)
- the compound promotes the reaction [U 0126 results in decreased phosphorylation of MAPK3 protein] (PMID 21217783)

Effects on cell and tissue processes:
- the compound results in decreased cell population proliferation, in Blood (PMID 19589922)
- the compound inhibits the reaction [Oxygen deficiency results in increased negative regulation of ATP biosynthetic process], in Myocytes, Cardiac, Cell Line (PMID 28942281)
- the compound results in increased positive regulation of cysteine-type endopeptidase activity involved in execution phase of apoptosis, in Myocytes, Cardiac, Cell Line (PMID 28942281)
- the compound results in decreased smoothened signaling pathway, in 3T3 Cells (PMID 31652400)

Compound: Ciclopirox (MeSH D000077768)
